Curated chemical-gene interactions, Comparative Toxicogenomics Database
Organism: Homo sapiens

The compound results in increased activity of protein:
- ABCB1 (PMID 18433974)
- ACHE (PMID 16998629)
- NFE2L2 (PMID 20143881)
- NR1I2 (PMID 16565514)
- NR1I3 (PMID 28927721)

The compound binds to protein:
- ESR1, PGR (PMID 14579009)

The compound results in increased expression of protein:
- BCL2 (PMID 10545406)

The compound results in increased expression of mRNA:
- CYP3A4 (PMID 16565514)

Interactions in context:
- ABCB1 protein affects the reaction [the compound results in increased susceptibility to Paclitaxel] (PMID 18433974)
- the compound inhibits the reaction [Aldosterone results in increased expression of ALPL mRNA] (PMID 29149346)
- the compound inhibits the reaction [Metribolone results in increased activity of AR protein] (PMID 18324785)
- Dihydrotestosterone inhibits the reaction [the compound results in increased activity of AR protein] (PMID 15064155)
- BCL2 protein results in decreased susceptibility to the compound (PMID 12730627)
- Fulvestrant inhibits the reaction [the compound results in increased expression of BCL2 protein] (PMID 10545406)
- PK 11195 inhibits the reaction [BCL2 protein results in decreased susceptibility to the compound] (PMID 12730627)
- CYP2B6 protein results in decreased susceptibility to the compound (PMID 16277416)
- CYP3A4 protein results in increased metabolism of the compound (PMID 10475613, 18273908)
- [CYP3A4 protein results in increased metabolism of the compound] which results in increased abundance of 2-chloro-N-(2,6-diethylphenyl)acetamide (PMID 18273908)
- the compound inhibits the reaction [Estradiol binds to ESR1 protein] (PMID 14579009)
- [Dieldrin co-treated with the compound] inhibits the reaction [Estradiol binds to ESR1 protein] (PMID 9168004)
- the compound binds to and results in increased activity of NR1I2 protein (PMID 21115097)
- the compound inhibits the reaction [Aldosterone affects the localization of NR3C2 protein] (PMID 29149346)
- the compound inhibits the reaction [Aldosterone results in increased activity of NR3C2 protein] (PMID 29149346)
- the compound inhibits the reaction [Progesterone binds to PGR protein] (PMID 14579009)

Effects on cell and tissue processes:
- the compound results in increased cellular response to DNA damage stimulus, in Spleen, Lymphocytes, Cell Line (PMID 19591892)
- the compound results in increased cellular response to DNA damage stimulus, in Hep G2 Cells (PMID 19591892)
- the compound inhibits the reaction [Aldosterone results in increased mineralocorticoid receptor signaling pathway], in Muscle, Smooth, Vascular, Cells, Cultured (PMID 29149346)
- the compound inhibits the reaction [Aldosterone results in increased negative regulation of cell population proliferation], in Liver, Cell Line, Tumor (PMID 29149346)
- [[Pesticides results in increased abundance of the compound] which results in increased positive regulation of thyroid hormone generation] which results in increased abundance of Thyroxine, in Serum (PMID 31362416)
- [[Pesticides results in increased abundance of the compound] which results in increased positive regulation of thyroid hormone generation] which results in increased abundance of Triiodothyronine, in Serum (PMID 31362416)
- the compound affects telomere maintenance, in Mouth Mucosa (PMID 23774483)
- the compound affects telomere maintenance, in Blood (PMID 25018261)

Compound: alachlor (MeSH C000188)
